# (5-en-2,6-Anhydro-araHex)1 (Gal)1 (GlcNAc)1 (LFuc)2
KEGG glycan G07453

[Properties]
Mass: 817.7
Composition: (5-en-2,6-Anhydro-araHex)1 (Gal)1 (GlcNAc)1 (LFuc)2

[Cross-references]
CCSD
:
34774
